# XltR - Shewanellaceae

Organism: Shewanellaceae
Source: RegPrecise 3
Regulator type: Transcription factor
Regulation mode: repressor
Genomes: Shewanella pealeana ATCC 700345 (6 genes); Shewanella halifaxensis HAW-EB4 (6 genes)
Most common sites: AAATGTTATCGATAACATTT, TAATGACATCGATAACATTG, CAATGTTATCGATGTCATTA, AAATGTTATCGATGTCATTT, TAATGACATCGATAACATAA, TTATGTTATCGATGTCATTA

Regulated gene orthologs, most conserved first:
- xltF (Xylitol dehydrogenase (EC 1.1.1.9)): 2 of 2 genomes (Spea_2286, Shal_2008)
- xylB (Xylulose kinase (EC 2.7.1.17)): 2 of 2 genomes (Spea_2285, Shal_2009)
- xltA (Xylitol ABC transporter, ATP-binding component): 2 of 2 genomes (Spea_2284, Shal_2010)
- xltB (Xylitol ABC transporter, permease component): 2 of 2 genomes (Spea_2283, Shal_2011)
- xltC (Xylitol ABC transporter, periplasmic substrate-binding protein): 2 of 2 genomes (Spea_2282, Shal_2012)
- xltR (Transcriptional regulator of xylitol utilization, LacI family): 2 of 2 genomes (Spea_2287, Shal_2007)

Biological process: Xylitol utilization
Effector: Xylitol
Regulator family: LacI
